# yqaB to sigKC operon

Organism: Bacillus subtilis 168
Source: SubtiWiki

Genes in order:
1. yqaB (BSU_26380): unknown
2. sigKC (BSU_26390): RNA polymerase sporulation-specific sigma factor (SigK) (3' part of the interrupted sigK gene)
